A compound

Properties:
* Formula: C22H28O7
* Exact mass: 404.1835
* Mol weight: 404.45

Classification:
* Phytochemical compounds > Terpenoids > Sesquiterpenoids (C15) > Germacrenes

Name of this compound: Eupaserrin
KEGG compound C09436

Cross-references:
* CAS: 38456-36-9
* PubChem: 11627
* ChEBI: 4931
* KNApSAcK: C00003274
* NIKKAJI: J16.551D
